acetone degradation I (to methylglyoxal) (MetaCyc pathway)

6 reactions in ModelSEED biochemistry, ordered through shared intermediates.

1. H+ + Acetoacetate => CO2 + Acetone
  Acetoacetate carboxy-lyase (acetone-forming), rxn00995; EC 4.1.1.4; dG'0 -7.8 +/- 1.1 kcal/mol (Group contribution)
2. NADPH + H+ + Acetone <=> NADP + 2-Propanol
  Propan-2-ol:NADP+ oxidoreductase, rxn01130; EC 1.1.1.80; dG'0 -1.8 +/- 1.0 kcal/mol (openTECR)
3. H2O + 2-Oxopropanal => H+ + 1,1-dihydroxypropan-2-one
  unnamed reaction, rxn47452; dG'0 -6.5 +/- 0.8 kcal/mol (Group contribution)
4. O2 + Acetone + Reduced-Flavoproteins <=> H2O + H+ + Acetol + Oxidized-Flavoproteins
  RXN-8630.c, rxn25044; EC 1.14.14.1
5. O2 + Acetol + Reduced flavin <=> H2O + 2 H+ + Flavin + 1,1-dihydroxypropan-2-one
  unnamed reaction, rxn40600
6. O2 + Acetone + Reduced flavin <=> H2O + H+ + Acetol + Flavin
  unnamed reaction, rxn43476

Classes: Acetone Degradation; Fatty Acid and Lipid Degradation; Degradation/Utilization/Assimilation